Caption: The canonical nuclear factor-κB (NF-κB) pathway is triggered by signals from a large variety of immune receptors, which activate the kinase TGFβ -activated kinase 1 (TAK1). TAK1 then activates a trimeric IκB kinase (IKK) complex, composed of catalytic (IKKα and IKKβ) and regulatory (IKKγ) subunits, via phosphorylation of IKKβ. Upon stimulation, the IKK complex, largely through IKKβ, phosphorylates members of the inhibitor of κB (IκB) family, such as the prototypical IκB member IκBα and the I κB-like molecule p105, which sequester NF-κB members in the cytoplasm. IκBα associates with dimers of p50 and members of the REL family (RELA or c-REL), whereas p105 associates with p50 or REL (RELA or c-REL). Upon phosphorylation by IKK, IκBα and p105 are targeted for ubiquitin (Ub)-dependent degradation in the proteasome, resulting in the nuclear translocation of canonical NF-κB family members, which bind to specific DNA elements, termed κB enhancers of target genes, in the form of various dimeric complexes, including RELA–p50, c-REL–p50, and p50–p50 (). By contrast, non-canonical NF- κB signalling is based on the processing of p100, an IκB-like molecule that predominantly, although not exclusively, regulates RELB. The non-canonical NF- κB pathway selectively responds to a subset of tumour necrosis factor receptor (TNFR) superfamily members that target the activation of the kinase NFκB-inducing kinase (NIK). NIK phosphorylates and activates IKKα, which in turn phosphorylates carboxy-terminal serine residues of p100, triggering selective degradation of the C-terminal IκB-like structure of p100 and leading to the generation of p52 and the nuclear translocation of p52 and RELB. PRRs, pattern recognition receptors.
Paper: The non-canonical NF-κB pathway in immunity and inflammation. Shao-Cong Sun. Nat Rev Immunol. ;17(9):545-558. PMC5753586, Figure 1
Pathway figure: Non-canonical NFKB pathway in immunity and inflammation
